Pathway: L-fucose metabolism
Organism: Salmonella paratyphi B (strain ATCC BAA-1250 / SPB7)

Class: Carbohydrate metabolism

Member: L-fucose mutarotase, gene fucU (SPAB_03707), UniProt A9N2J4, EC 5.1.3.29
  alpha-L-fucose = beta-L-fucose [RHEA:25580]
  Location: Cytoplasm
  Evidence for the pathway: by sequence model
